Category: Unlikely to be sequence specific TF
Organism: Homo sapiens
Source: Lambert2018, tf assessment

Members (983):
1. 2, AATF, ABL1, ABRA, ACOD1, ACTR3B, ACTR3C, ADAM8, ADAMTS17, ADAMTS19, ADAR, ADGRA1, ADGRG3, AFAP1, AFF1, AFF3, AFF4, AGER, AGT, AIM2, AKT1, ALK, ALKBH2, AMH, ANAPC2, ANKRD30A, ANXA3, ANXA4, AP5Z1, APBB3, APC2, APEX1, APOA4, ARHGEF2, ARHGEF5, ARID1A, ARID1B, ARID4A, ARID4B, ARRB1, ARRB2, ASCC1, ATF7IP, ATM, ATR, ATRX, ATXN7, BACC1, BAG1, BANF1
2. BANP, BCL10, BCL3, BCLAF1, BCOR, BDP1, BEND4, BEX1, BIN1, BLM, BLZF1, BMI1, BMP2, BMP4, BMP7, BMPR1A, BOD1L1, BOLA1, BOLA2, BOLA3, BPNT1, BRCA1, BRD4, BRD7, BRD8, BRD9, BRF1, BRMS1, BRPF1, BTAF1, BTBD8, BTG2, BTK, BTRC, BUD31, C1D, C3orf33, CACTIN, CAMK1D, CAMK2A, CAPN15, CAPN3, CARD11, CARD14, CASP8AP2, CAT, CBFA2T2, CBFA2T3, CBFB, CBL
3. CBLL1, CC2D1B, CCDC124, CCDC3, CCDC71, CCDC83, CCNT1, CCNT2, CD36, CD40, CD40LG, CDC6, CDK5RAP3, CDK7, CDK8, CDK9, CDKN1A, CDKN2A, CERS2, CERS3, CERS4, CERS5, CERS6, CFLAR, CGAS, CHD1, CHD2, CHD3, CHD4, CHD6, CHD7, CHD9, CHRAC1, CHUK, CHURC1, CIB1, CIITA, CIR1, CITED1, CITED2, CITED4, CIZ1, CLU, CMKLR1, CNOT3, CNOT4, CNOT7, CNOT8, COMMD1, COMMD6
4. COMMD7, COPS2, COPS3, COPS4, CRAMP1, CREBBP, CREBRF, CREG1, CRTC1, CRTC2, CRTC3, CTBP1, CTBP2, CTH, CTNNB1, CTNNBIP1, CUL1, CUL2, CUL3, CUL4A, CUL4B, CUL5, CYLD, CYP1B1, CYTL1, DAB2IP, DAP, DAXX, DCP1A, DDB1, DDB2, DDN, DDR2, DDRGK1, DDX5, DEK, DEPDC1, DEPDC1B, DEPDC4, DEPDC5, DEPDC7, DEPTOR, DHX34, DISP3, DMAP1, DMC1, DMRTC1, DNAAF9, DNAJA3, DNAJC1
5. DNAJC2, DNMT3A, DNMT3B, DNMT3L, DPF2, DSP, DTX1, DUSP12, DVL1, DVL2, DVL3, DZIP1L, EAF2, EDA, EDA2R, EDF1, EDN1, EED, EGLN1, EID1, EID2, EIF2AK2, EIF2AK4, EIF3C, EIF3CL, EIF3K, EME1, ENO1, EP300, EP400, EPHA5, EPM2AIP1, ERBIN, ERC1, ERCC3, EXO1, EXOC2, EXOG, EZH1, EZH2, FAAP24, FAM171B, FAM200A, FAM200C, FAN1, FANCA, FANCD2, FANK1, FARSA, FARSB
6. FBN1, FBXO41, FEN1, FER, FGD1, FHL2, FLNA, FMNL2, FOXD4L4, FZD1, FZD2, FZD4, FZD6, GABPB1, GABPB2, GADD45A, GAS6, GAS7, GATAD1, GCFC2, GEN1, GLA, GOLGB1, GON4L, GPATCH8, GPER1, GPR155, GREM1, GRM6, GTF2A1, GTF2A1L, GTF2A2, GTF2E2, GTF2F1, GTF2F2, GTF2H1, GTF2H2, GTF2H2C, GTF2H3, GTF2H4, GTF3C1, GTF3C2, GULP1, H1-0, H1-1, H1-10, H1-2, H1-3, H1-4, H1-5
7. H1-6, H1-8, HAVCR2, HCFC1, HCK, HDAC1, HDAC10, HDAC2, HDAC3, HDAC4, HDAC5, HDAC6, HDAC7, HDAC8, HDAC9, HELZ2, HIPK2, HIRA, HLA-DQB1, HLA-DQB2, HLA-DRB1, HLA-DRB3, HLA-DRB5, HMGB1, HMGB2, HMGB3, HMGB4, HMGN1, HMGXB3, HMGXB4, HMOX1, HOOK2, HOPX, HP1BP3, HR, HSBP1, HSPA1A, HSPA1B, ICAM1, ID1, ID2, ID3, ID4, IFI16, IFNB1, IGHM, IKBKB, IKBKG, IL10, IL1B
8. IL1RAP, IL4, IL5, IL6, INF2, ING4, INS, IQCN, IQGAP1, IRAK1, IRAK2, IRAK3, IRF2BP1, ITCH, ITGB2, ITGB3BP, IZUMO2, JADE1, JAK2, JARID2, JMY, JUP, KANSL2, KAT2A, KAT2B, KAT5, KAT6A, KAT6B, KAT8, KDM1A, KDM3A, KDM5A, KDM5C, KDM5D, KEAP1, KIAA1549, KIAA1958, KIF15, KIT, KMT2C, KMT2D, KNTC1, KRAS, KRBOX1, KRBOX5, KRT13, KRTAP5-1, KRTAP5-9, KRTAP9-9, LGALS9
9. LGR4, LIG1, LIG3, LMO2, LMO4, LPP, LRP6, LRRFIP1, LRRFIP2, LSR, LTN1, LYAR, LZTFL1, LZTR1, LZTS1, MACC1, MACF1, MAD2L2, MALT1, MAML1, MAML3, MAP2K5, MAP3K10, MAP3K13, MAP3K7, MAPK1, MAPK10, MAPK11, MAPK14, MAPK3, MAPK8, MAPK9, MAVS, MBTPS2, MDFI, MDM4, MED1, MED12, MED13, MED13L, MED14, MED15, MED16, MED17, MED21, MED23, MED24, MED6, MEIOSIN, MEN1
10. MET, MGMT, MID2, MIDEAS, MIER1, MIER2, MIER3, MINK1, MIS18BP1, MLLT1, MLLT10, MLLT11, MLLT3, MLLT6, MN1, MNAT1, MPG, MRPL28, MRRF, MRTFA, MRTFB, MSH2, MSH3, MSH6, MSL3, MSRB2, MST1R, MTA1, MTA2, MTA3, MTCL3, MTDH, MTPN, MUS81, MYBBP1A, MYCBP, MYD88, MYOCD, NAB2, NCOA4, NCOA5, NCOA6, NCOA7, NCOR1, NCOR2, NDC80, NDN, NDP, NEB, NEIL1
11. NFAM1, NFKBIA, NFKBIB, NFKBID, NFKBIL1, NFKBIZ, NFRKB, NLRC3, NLRC4, NLRC5, NLRP12, NLRP2B, NLRP3, NOC3L, NOC4L, NOCT, NOD1, NOD2, NODAL, NOP2, NOTCH1, NOTCH2, NOTCH3, NPM1, NR0B2, NRBF2, NRG1, NRIP1, NRIP3, NRK, NSD1, NSD2, NTRK1, NUCKS1, NUP98, OBI1, OGG1, OPRD1, OTOP3, OTULIN, PARK7, PARP1, PAWR, PAXBP1, PAXIP1, PBRM1, PCBD1, PCNA, PCSK6, PDCD7
12. PDS5B, PELI1, PER1, PER2, PER3, PEX14, PFDN1, PGBD1, PGS1, PHB1, PHB2, PHF5A, PHTF1, PHTF2, PIAS1, PIAS2, PIAS3, PIAS4, PIDD1, PIKFYVE, PIM1, PINK1, PKHD1, PKHD1L1, PLA2G10, PLA2G1B, PLEK, PLEK2, PLEKHA4, PLPP3, PLXNA1, PLXNA2, PLXNA3, PLXNA4, PLXNB1, PLXNB2, PLXNB3, PLXNC1, PLXND1, PML, PMS1, PNKP, POGZ, POLA1, POLB, POLE3, POLE4, POLG, POLH, POLI
13. POLK, POLL, POLM, POLN, POLQ, POLR1B, POLR2A, POLR2B, POLR2E, POLR2J, POLR2K, POLR2L, POLR3A, POLRMT, PPP1R13L, PPP1R21, PPP2R3B, PPP2R5B, PPP3CA, PQBP1, PRAM1, PRAP1, PRB3, PRDM11, PRDM7, PRDX3, PREX1, PREX2, PRH2, PRIMPOL, PRKCB, PRKCH, PRKCI, PRKCQ, PRKCZ, PRKD1, PRKD2, PRKN, PRMT2, PRNP, PSMA6, PSMC5, PSMD10, PSMD11, PSMD12, PTCH1, PTEN, PTGIS, PTH, PTTG1
14. PUM3, PYCARD, PYDC1, PYDC2, QRICH1, RAB11FIP4, RAB7B, RAD21, RAD51, RAI1, RAPGEF3, RAPGEF4, RAPGEF5, RB1, RBBP7, RBL1, RBL2, RCAN1, RCOR1, RCOR2, RCOR3, RECQL, RELL2, RELN, RERE, REV1, RFC1, RFXANK, RFXAP, RGCC, RGS11, RGS6, RGS7, RGS9, RHEBL1, RIGI, RING1, RIOK2, RIPK1, RIPK2, RIPK3, RIPK4, RLIM, RNASE2, RNF114, RNF125, RNF14, RNF166, RNF2, RNF25
15. RNF4, RNF41, RPL36A, RPL7, RPL7A, RPS6KA4, RPS6KA5, RRN3, RUNX1T1, RWDD3, S100A12, S100A8, S100A9, SANBR, SAV1, SCAND1, SCAND2P, SCAPER, SCML1, SCML2, SCOC, SEMA4A, SERTAD1, SERTAD2, SETD6, SFRP4, SFRP5, SFTPB, SGK1, SGK3, SHH, SHPRH, SIGIRR, SIK1, SIN3A, SIN3B, SIRT1, SIRT2, SIRT3, SIRT6, SIVA1, SIX6OS1, SKIDA1, SLC22A4, SLC26A10P, SLC26A3, SLC30A9, SLC39A10, SLC4A10, SMAD2
16. SMAD6, SMAD7, SMARCA1, SMARCA2, SMARCA4, SMARCA5, SMARCAL1, SMARCB1, SMARCC1, SMARCC2, SMARCD1, SMARCD2, SMARCD3, SMARCE1, SMC3, SMO, SMUG1, SMYD1, SNRPC, SNURF, SNW1, SORBS2, SPHK1, SSH1, SSH2, SSH3, SSRP1, SSX1, STAG1, STK16, STK3, STK36, STRN, STRN3, SUFU, SUMO1, SUPT16H, SUPT4H1, SUPT5H, SUV39H1, SUV39H2, SUZ12, SYK, TAB1, TADA2A, TADA2B, TADA3, TAF1, TAF10, TAF11
17. TAF12, TAF13, TAF1A, TAF1B, TAF1C, TAF1L, TAF2, TAF3, TAF4, TAF4B, TAF5, TAF5L, TAF6, TAF6L, TAF7, TAF7L, TAF8, TAF9, TAF9B, TAX1BP1, TBL1Y, TCEAL1, TCEAL7, TCEAL8, TCF19, TCF25, TDG, TERF2IP, TESMIN, TFAM, TGFB1, TGFB1I1, TGS1, THRAP3, TICAM1, TIPARP, TIRAP, TLE1, TLE2, TLE3, TLE4, TLE5, TLE6, TLR2, TLR4, TLR9, TMEM235, TNF, TNFAIP3, TNFRSF11A
18. TNFRSF4, TNFSF11, TNFSF18, TNFSF4, TONSL, TOP1, TOP2A, TOP2B, TOX, TOX2, TOX3, TOX4, TP53BP1, TRADD, TRAF1, TRAF2, TRAF3, TRAF4, TRAF5, TRAF6, TRAK2, TRAPPC9, TREX1, TRIB1, TRIB3, TRIM13, TRIM14, TRIM15, TRIM21, TRIM22, TRIM23, TRIM24, TRIM25, TRIM26, TRIM27, TRIM28, TRIM29, TRIM31, TRIM33, TRIM34, TRIM37, TRIM38, TRIM40, TRIM5, TRIM52, TRIM62, TRIM8, TRIP11, TRMT1L, TRRAP
19. TSC2, TSC22D2, TSC22D3, TSC22D4, TSN, TSSK4, TUB, TULP4, TXK, UBA52, UBB, UBC, UBE2K, UBE2N, UBE2V1, UBN1, UBR4, UBTF, UBTFL1, UBTFL6, UFL1, UHRF1, UHRF2, UNG, USP39, USP7, UTF1, VAV1, VEGFA, VGLL1, VGLL2, VGLL3, VHLL, VPS72, WDHD1, WFS1, WNT1, WNT10B, WNT2, WNT3A, WNT5A, WNT8B, WRN, WWOX, WWP2, WWTR1, XCL1, YEATS2, YEATS4, YOD1
20. ZBED10P, ZBP1, ZDHHC11, ZDHHC19, ZFPL1, ZFYVE26, ZMAT2, ZMYM1, ZMYM2, ZMYM3, ZMYM4, ZMYM5, ZMYM6, ZMYND10, ZNF106, ZNF137P, ZNF185, ZNF330, ZNF355P, ZNF542P, ZNF593, ZNF638, ZNF730, ZNF732, ZNF735, ZNF736, ZNF737, ZNF738, ZNF839, ZNF862, ZNF98, ZNFX1, ZSCAN5DP